MNXR132377: reaction in the MetaNetX namespace

Reaction: GDP + 1,4-beta-D-Galactosyl-(alpha-1,3-L-fucosyl)-N-acetyl-D-glucosamine = GDP-L-fucose + N-acetyllactosamine
Not balanced or not checked.
EC numbers: 2.4.1

The same reaction in each source database:
- SABIO-RK 13835: GDP-L-fucose + N-Acetyllactosamine = GDP + 1,4-beta-D-Galactosyl-(alpha-1,3-L-fucosyl)-N-acetyl-D-glucosamine
